Causal activity model. Organism: Danio rerio.

1. activity of sfxn1 [mutant phenotype: PMID 33524530]
   is causally upstream of or within hemoglobin biosynthetic process [mutant phenotype: PMID 33524530]

2. activity of sfxn1 [mutant phenotype: PMID 33524530]
   is causally upstream of or within nucleate erythrocyte maturation [mutant phenotype: PMID 33524530]
Other statements:
- hemoglobin biosynthetic process
- molecular_function
- nucleate erythrocyte maturation
- sfxn1

Gene products: sfxn1

Model: Hemoglobin biosynthetic process enabled by sfxn1 Drer